MNXR206499: reaction in the MetaNetX namespace

Reaction: D-ribose + ATP = alpha-D-Ribose 5-phosphate + H(+) + ADP
Mass and charge balanced.
Compounds:
- D-ribose (MNXM1108051; chebi:47013), C5H10O5, charge 0, SMILES OC[C@H]1OC(O)[C@H](O)[C@@H]1O
- ATP (MNXM3; chebi:30616), C10H12N5O13P3, charge -4, SMILES NC1=NC=NC2=C1N=CN2[C@@H]1O[C@H](COP(=O)([O-])OP(=O)([O-])OP(=O)([O-])[O-])[C@@H](O)[C@H]1O
- alpha-D-Ribose 5-phosphate (MNXM1560737; vmhM:r5p), C5H9O8P, charge -2, SMILES O=P([O-])([O-])OC[C@@H]1O[C@@H](O)[C@@H](O)[C@H]1O
- H(+) (MNXM1; mnx:PROTON), H, charge 1, SMILES [H+]
- ADP (MNXM40333; chebi:456216), C10H12N5O10P2, charge -3, SMILES NC1=NC=NC2=C1N=CN2[C@@H]1O[C@H](COP(=O)([O-])OP(=O)([O-])[O-])[C@@H](O)[C@H]1O

The same reaction in each source database:
- VMH RBK: ATP + D-ribose => h + ADP + alpha-D-Ribose 5-phosphate
